CACHD1 (cache domain containing 1)
Signalling relations curated in SPIKE. Organism: Homo sapiens.

Interacts with: RANBP10 (Y2H) [PMID 12421765, 17145710]; XAB2 (Y2H) [PMID 12421765, 17145710]; ZMIZ1 (Y2H) [PMID 12421765, 17145710]